Ortholog: leucine-rich repeat transmembrane protein FLRT
KEGG ortholog K16362
Symbol: FLRT

## Diseases
Hypogonadotropic hypogonadism (H00255)

## Functional classification
KEGG Orthology (KO) > Brite Hierarchies > Protein families: signaling and cellular processes > Domain-containing proteins not elsewhere classified
Domain-containing proteins not elsewhere classified > Fibronectin (FN) domain-containing proteins > Fibronectin type III domain-containing proteins

## Genes in model organisms
Homo sapiens (human): FLRT3, FLRT2, FLRT1
Mus musculus (house mouse): Flrt1, Flrt2, Flrt3
Rattus norvegicus (rat): Flrt2, Flrt3, Flrt1
Danio rerio (zebrafish): flrt1b, flrt1a, si:dkey-87k14.1, flrt3, flrt2

## References
Lacy SE et al. Identification of FLRT1, FLRT2, and FLRT3: a novel family of transmembrane leucine-rich repeat proteins. Genomics 62:417-26 (1999) doi:10.1006/geno.1999.6033
